Ligand: TAC1
Organism: Homo sapiens
Protein name: Protachykinin-1

Receptors in cell-cell communication lists:
1. TACR1 (Substance-P receptor): listed by Baccin 2019 (via LIANA), CellChatDB (via LIANA), CellChatDB v2, CellPhoneDB v5, CellTalkDB, Cellinker (via LIANA), ConnectomeDB2025, EMBRACE (via LIANA), Guide to Pharmacology (via LIANA), LIANA consensus, LRdb, NeuronChatDB, NicheNet v1, NicheNet v2, OmniPath ligrecextra, Pavlicev 2017, Ramilowski 2015, connectomeDB2020, iTALK; TAC signalling; secreted signaling; KEGG: hsa04080; Signaling by Tachykinins; ligand-receptor; Neuropeptide; secreted ligand; literature supported; stimulation; PMID 7557266, 12548712, 11786503, 8985159, 1311270, 9190866, 8702757, 15265501, 34878828, 34711980, 23597562, 37973972, 20937248
2. TACR2 (Substance-K receptor): listed by Baccin 2019 (via LIANA), CellChatDB (via LIANA), CellChatDB v2, CellPhoneDB v5, CellTalkDB, Cellinker (via LIANA), ConnectomeDB2025, Guide to Pharmacology (via LIANA), HPMR (via LIANA), LIANA consensus, LRdb, NicheNet v1, NicheNet v2, OmniPath ligrecextra, Pavlicev 2017, Ramilowski 2015, connectomeDB2020, iTALK; TAC signalling; secreted signaling; KEGG: hsa04080; Signaling by Tachykinins; ligand-receptor; secreted ligand; literature supported; stimulation; PMID 12954451, 7961636, 11786503, 9190866, 7682062, 11137709, 10189055, 23597562, 7534932, 35882833, 8925404
3. TACR3 (Neuromedin-K receptor): listed by Baccin 2019 (via LIANA), CellPhoneDB v5, CellTalkDB, Cellinker (via LIANA), ConnectomeDB2025, EMBRACE (via LIANA), Guide to Pharmacology (via LIANA), LIANA consensus, LRdb, NicheNet v1, NicheNet v2, OmniPath ligrecextra, Ramilowski 2015, connectomeDB2020, iTALK; Signaling by Tachykinins; ligand-receptor; secreted ligand; literature supported; stimulation; PMID 9272936, 1312036, 9190866, 11226387, 10866201, 10189055, 7557266, 2176308, 8990205
4. CXCR3 (C-X-C chemokine receptor type 3): listed by Kirouac 2010 (via LIANA), OmniPath ligrecextra
5. DPP4 (Dipeptidyl peptidase 4): listed by Cellinker (via LIANA), LIANA consensus
6. FAP (Prolyl endopeptidase FAP): listed by Cellinker (via LIANA), LIANA consensus
7. AGTR1 (Type-1 angiotensin II receptor): listed by NicheNet v1; predicted
8. AVPR1A (Vasopressin V1a receptor): listed by NicheNet v1; predicted
9. AVPR1B (Vasopressin V1b receptor): listed by NicheNet v1; predicted
10. BDKRB1 (B1 bradykinin receptor): listed by NicheNet v1; predicted
11. BDKRB2 (B2 bradykinin receptor): listed by NicheNet v1; predicted
12. CCKAR (Cholecystokinin receptor type A): listed by NicheNet v1; predicted
13. CCKBR (Gastrin/cholecystokinin type B receptor): listed by NicheNet v1; predicted
14. EDNRA (Endothelin-1 receptor): listed by NicheNet v1; predicted
15. EDNRB (Endothelin receptor type B): listed by NicheNet v1; predicted
16. F2R (Proteinase-activated receptor 1): listed by NicheNet v1; predicted
17. F2RL1 (Proteinase-activated receptor 2): listed by NicheNet v1; predicted
18. F2RL2 (Proteinase-activated receptor 3): listed by NicheNet v1; predicted
19. F2RL3 (Proteinase-activated receptor 4): listed by NicheNet v1; predicted
20. FPR2 (N-formyl peptide receptor 2): listed by NicheNet v1; predicted
21. GCGR (Glucagon receptor): listed by NicheNet v1; predicted
22. GHSR (Growth hormone secretagogue receptor type 1): listed by NicheNet v1; predicted
23. GNRHR (Gonadotropin-releasing hormone receptor): listed by NicheNet v1; predicted
24. GRPR (Gastrin-releasing peptide receptor): listed by NicheNet v1; predicted
25. HCRTR1 (Orexin/Hypocretin receptor type 1): listed by NicheNet v1; predicted
26. HCRTR2 (Orexin receptor type 2): listed by NicheNet v1; predicted
27. HRH1 (Histamine H1 receptor): listed by NicheNet v1; predicted
28. HTR2A (5-hydroxytryptamine receptor 2A): listed by NicheNet v1; predicted
29. HTR2B (5-hydroxytryptamine receptor 2B): listed by NicheNet v1; predicted
30. HTR2C (5-hydroxytryptamine receptor 2C): listed by NicheNet v1; predicted
31. KISS1R (KiSS-1 receptor): listed by NicheNet v1; predicted
32. LPAR1 (Lysophosphatidic acid receptor 1): listed by NicheNet v1; predicted
33. LPAR2 (Lysophosphatidic acid receptor 2): listed by NicheNet v1; predicted
34. LPAR4 (Lysophosphatidic acid receptor 4): listed by NicheNet v1; predicted
35. MCHR1 (Melanin-concentrating hormone receptor 1): listed by NicheNet v1; predicted
36. NMBR (Neuromedin-B receptor): listed by NicheNet v1; predicted
37. NMUR1 (Neuromedin-U receptor 1): listed by NicheNet v1; predicted
38. NMUR2 (Neuromedin-U receptor 2): listed by NicheNet v1; predicted
39. NPFFR1 (Neuropeptide FF receptor 1): listed by NicheNet v1; predicted
40. NPFFR2 (Neuropeptide FF receptor 2): listed by NicheNet v1; predicted
41. NPSR1 (Neuropeptide S receptor): listed by NicheNet v1; predicted
42. NTSR1 (Neurotensin receptor type 1): listed by NicheNet v1; predicted
43. NTSR2 (Neurotensin receptor type 2): listed by NicheNet v1; predicted
44. OPRD1 (Delta-type opioid receptor): listed by NicheNet v1; predicted
45. OXTR (Oxytocin receptor): listed by NicheNet v1; predicted
46. PROKR1 (Prokineticin receptor 1): listed by NicheNet v1; predicted
47. PROKR2 (Prokineticin receptor 2): listed by NicheNet v1; predicted
48. QRFPR (Pyroglutamylated RF-amide peptide receptor): listed by NicheNet v1; predicted
49. TRHR (Thyrotropin-releasing hormone receptor): listed by NicheNet v1; predicted
50. UTS2R (Urotensin-2 receptor): listed by NicheNet v1; predicted
51. XCR1 (Chemokine XC receptor 1): listed by NicheNet v1; predicted